EC 3.4.14.13: gamma-D-glutamyl-L-lysine dipeptidyl-peptidase

Class: Hydrolases (EC 3.-.-.-) > Acting on peptide bonds (peptidases) (EC 3.4.-.-) > Dipeptidyl-peptidases and tripeptidyl-peptidases (EC 3.4.14.-)
Reaction catalysed:
- The enzyme releases L-Ala-gamma-D-Glu dipeptides from cell wall peptides via cleavage of an L-Ala-gamma-D-Glu-|-L-Lys bond
Comments:
- The enzyme, characterized from the bacterium Bacillus subtilis, is involved in the recycling of the murein peptide.
Pathways recorded on its proteins:
- Cell wall degradation; peptidoglycan degradation (2)

Swiss-Prot proteins (2 in 2 organisms):
- Bacillus cereus (strain ATCC 10987 / NRS 248): ykfC (Q736M3)
- Bacillus subtilis (strain 168): ykfC (O35010)
